Organism: Mus musculus

Receptors in cell-cell communication lists:
Lgr4 (Leucine-rich repeat-containing G protein-coupled receptor 4): listed by Baccin 2020, Cain 2020, CellTalkDB, ConnectomeDB2025, LIANA mouse consensus, NicheNet v1, OmniPath ligrecextra, Skelly 2018; stimulation; secreted ligand; curators' verdict: correct; PMID 21693646, 21727895, 21909076, 29405118, 29752411, 24050775, 25504990, 29769720
Lgr5 (Leucine-rich repeat-containing G protein-coupled receptor 5): listed by Baccin 2020, Cain 2020, CellTalkDB, ConnectomeDB2025, LIANA mouse consensus, NicheNet v1, OmniPath ligrecextra, Skelly 2018; stimulation; secreted ligand; curators' verdict: correct; PMID 21693646, 21727895, 21693640, 29405118, 29769720
Sdc4 (Syndecan-4): listed by Baccin 2020, Cain 2020, CellTalkDB, ConnectomeDB2025, LIANA mouse consensus, NicheNet v1, OmniPath ligrecextra, Skelly 2018; inferred from the human pair; predicted; stimulation; secreted ligand; curators' verdict: correct; PMID 21397842, 24275095
Fzd8 (Frizzled-8): listed by Baccin 2020, Cain 2020, CellTalkDB, ConnectomeDB2025, LIANA mouse consensus, OmniPath ligrecextra, Skelly 2018; secreted ligand; curators' verdict: not expressed; PMID 16543246, 17976036
Lgr6 (Leucine-rich repeat-containing G protein-coupled receptor 6): listed by Baccin 2020, Cain 2020, CellTalkDB, ConnectomeDB2025, LIANA mouse consensus, NicheNet v1, Skelly 2018; secreted ligand; curators' verdict: not expressed; PMID 21727895, 21693646
Lrp6 (Low-density lipoprotein receptor-related protein 6): listed by Cain 2020, CellTalkDB, ConnectomeDB2025, LIANA mouse consensus, Skelly 2018, Yuzwa 2016; inferred from the human pair; PMID 16543246
A0A0N4SUL9: listed by OmniPath ligrecextra; PMID 16543246, 17976036
Q8BQD1: listed by OmniPath ligrecextra; stimulation
Rnf43 (E3 ubiquitin-protein ligase RNF43): listed by LIANA mouse consensus
Wnt1 (Proto-oncogene Wnt-1): listed by OmniPath ligrecextra; stimulation; PMID 17976036
Wnt10a (Protein Wnt-10a): listed by OmniPath ligrecextra; stimulation
Wnt10b (Protein Wnt-10b): listed by OmniPath ligrecextra; stimulation
Wnt16 (Protein Wnt-16): listed by OmniPath ligrecextra; stimulation
Wnt2 (Protein Wnt-2): listed by OmniPath ligrecextra; stimulation
Wnt2b (Protein Wnt-2b): listed by OmniPath ligrecextra; stimulation
Wnt3 (Proto-oncogene Wnt-3): listed by OmniPath ligrecextra; stimulation
Wnt3a (Protein Wnt-3a): listed by OmniPath ligrecextra; stimulation
Wnt4 (Protein Wnt-4): listed by OmniPath ligrecextra; stimulation
Wnt6 (Protein Wnt-6): listed by OmniPath ligrecextra; stimulation
Wnt7a (Protein Wnt-7a): listed by OmniPath ligrecextra; stimulation
Wnt7b (Protein Wnt-7b): listed by OmniPath ligrecextra; stimulation
Wnt8a (Protein Wnt-8a): listed by OmniPath ligrecextra; stimulation
Wnt9a (Protein Wnt-9a): listed by OmniPath ligrecextra; stimulation
Wnt9b (Protein Wnt-9b): listed by OmniPath ligrecextra; stimulation
Znrf3 (E3 ubiquitin-protein ligase ZNRF3): listed by LIANA mouse consensus

Ligand: Rspo3
Protein name: R-spondin-3